Candidate Homo sapiens genes, from OCR of the figure and alias matching: LRP5, APC, TCF4, NLK, CTNNB1

Caption: Wnt/β-catenin signaling pathways. In the canonical (β-catenin-dependent) pathway, Wnt ligand binds to its Frizzled receptor and co-receptor LRP 5/6. Upon activation, the signal is transduced and DVL1 gets activated which in turn inhibits GSK-3β and CK1 activity. This inhibition results in accumulation of intracellular β-catenin and its translocation into the nucleus. β-catenin acts as a transcriptional regulator along with LEF1 and TCF4. This transcriptional complex induces the expression of Wnt target genes that promote cell proliferation and differentiation. In the non-canonical (β-catenin-independent) pathway, Wnt ligands binds to its Frizzled receptor and triggers DLV1 to activate the cGMP-specific PDE and PLC. Activated PLC cleaves the membrane-bound PIP2 into IP3 and DAG. IP3 induces intracellular Ca2+ release from the endoplasmic reticulum. The resulting Ca2+ activates both CaMKII and calcineurin. CaMKII activates transcription factor NF-κB and calcineurin activates transcription factor NFAT. Cytoplasmic levels of β-catenin are kept low by downstream kinases of calcineurin NLK and TAK1. Modified from Tompa et al.[]
Paper: Mechanisms of temozolomide resistance in glioblastoma - a comprehensive review. Neha Singh, et al. Cancer Drug Resist. 2021;4(1):17-43. PMC8319838, F4
Pathway figure: Temozolomide resistance in glioblastoma - a comprehensive review
